Glycine, Serine, and Threonine Metabolism in Trypanosoma cruzi Dm28c
Subsystem of iIS312_Trypomastigote, a genome-scale metabolic model of Trypanosoma cruzi Dm28c. It holds 2 reactions and 2 genes.

1. Glycine C-acetyltransferase, EC 2.3.1.29, 2.3.1.37
   Acetyl-CoA + Glycine <=> L-2-Amino-3-oxobutanoate + Coenzyme A  (mitochondria)
   Genes: TCDM_09537

2. L-threonine 3-dehydrogenase, mitochondrial, EC 1.1.1.103
   Nicotinamide adenine dinucleotide + L-Threonine => L-2-Amino-3-oxobutanoate + H+ + Nicotinamide adenine dinucleotide - reduced  (mitochondria)
   Genes: TCDM_01461

Genes: TCDM_09537, TCDM_01461